LARP6: innate immunity interactions
Curated in InnateDB. Organism: Homo sapiens.

- APP physically associates with LARP6 (physical association). protein array, PMID 21832049